MNXR182204: zeta-carotene desaturase

Reaction: 2 ubiquinol-9 (MNXM1094084) + 7,7',9,9'-tetra-cis-lycopene (MNXM1094326) = 2 ubiquinone-9 (MNXM1363635) + 9,9'-di-cis-zeta-carotene (MNXM2796)
Mass and charge balanced.
Compounds:
- ubiquinol-9 (MNXM1094084; chebi:84424), C54H84O4, charge 0, SMILES COC1=C(O)C(C)=C(C/C=C(\C)CC/C=C(\C)CC/C=C(\C)CC/C=C(\C)CC/C=C(\C)CC/C=C(\C)CC/C=C(\C)CC/C=C(\C)CCC=C(C)C)C(O)=C1OC
- 7,7',9,9'-tetra-cis-lycopene (MNXM1094326; chebi:62466), C40H56, charge 0, SMILES CC(C)=CCC/C(C)=C/C=C\C(C)=C/C=C/C(C)=C/C=C/C=C(C)/C=C/C=C(C)\C=C/C=C(\C)CCC=C(C)C
- ubiquinone-9 (MNXM1363635; chebi:18160), C54H82O4, charge 0, SMILES COC1=C(OC)C(=O)C(C/C=C(\C)CC/C=C(\C)CC/C=C(\C)CC/C=C(\C)CC/C=C(\C)CC/C=C(\C)CC/C=C(\C)CC/C=C(\C)CCC=C(C)C)=C(C)C1=O
- 9,9'-di-cis-zeta-carotene (MNXM2796; chebi:48716), C40H60, charge 0, SMILES CC(C)=CCC/C(C)=C/CC/C(C)=C\C=C\C(C)=C\C=C\C=C(C)\C=C\C=C(\C)CC/C=C(\C)CCC=C(C)C
EC numbers: 1.3.5.6 (9,9'-di-cis-zeta-carotene desaturase)

The same reaction in each source database:
- ModelSEED rxn37131 (zeta-carotene desaturase; 9,9'-dicis-zeta-carotene desaturase; 9,9'-dicis-zeta-corotene:quinone oxidoreductase; RXN-12242.c.metaexp.CPD-9957_UBIQUINONE-9; ZDS): 2 Ubiquinone-9 + 9,9'-Di-cis-zeta-carotene = 7,9,7',9'-Tetra-cis-lycopene + 2 ubiquinol(9)
